HMG20B (high mobility group 20B)
Homo sapiens, CollecTRI2

Regulator class: DNA-binding transcription factor
Content: signed links from curated resources and from text mining of abstracts (ExTRI2); counts in brackets are statements of an increase or a decrease

Activated targets (1):
- GFI1B (growth factor independent 1B transcriptional repressor): ExTRI2; PMID 21606163

Targets with no sign in the literature, given a positive sign by the database's default rules (1):
- BRCA2 (BRCA2 DNA repair associated): TRRUST; PMID 21399666
